Pathway figure: Liver kinase B1 signaling during neurite development
Paper: Versatile Roles of LKB1 Kinase Signaling in Neural Development and Homeostasis. Ken-ichiro Kuwako, et al. Front Mol Neurosci. 2018;11:354. PMC6176002, F1
Possible Homo sapiens genes, matched automatically to the figure's text: STK11, SIK1, NTN1, NTN3, NTN4, NUAK1, PRKAA1, PRKAA2, PRKAB1, PRKAB2, PRKAG1, PRKAG2, PRKAG3, PRKAR1A, PRKAR1B, PRKAR2A, PRKAR2B, PRKACA, PRKACB, PRKACG, BRSK2

Caption: Liver kinase B1 (LKB1) signaling during neurite development. LKB1 signaling controls the various steps of axon/dendrite development. Beginning with axon specification, in which cAMP/protein kinase A (PKA) signal activates the LKB1-SAD-A/B pathway leading to microtubule organization, LKB1 controls axonal growth and branching as well as dendrite growth, orientation and spacing. LKB1 signaling regulates the cellular events described in the parentheses to accomplish each step of neurite development. The various downstream kinases (in blue) of LKB1, such as SAD-A/B, NUAK1 and SIK1/2, mediate different steps of neurite development. Note that in most cases, whether the depicted LKB1 functions are applicable to many types of neurons has not been evaluated.
